(D/LGalf)1 (GlcNAc)2 (Man)6
KEGG glycan G05124

Properties:
Mass: 1559.4
Composition: (D/LGalf)1 (GlcNAc)2 (Man)6

Cross-references:
CCSD
GlyTouCan: G00227SV
JCGGDB: JCGG-STR011438
